MNXR207285: reaction in the MetaNetX namespace

Reaction: hydrogencarbonate [side 1] + S-Glutathionyl-Ethacrynic-Acid [side 1] + prostaglandin-e3 [side 2] = hydrogencarbonate [side 2] + S-Glutathionyl-Ethacrynic-Acid [side 2] + prostaglandin-e3 [side 1]
Mass and charge balanced. Transport between compartments.
Compounds:
- hydrogencarbonate (MNXM1094693; chebi:17544), CHO3, charge -1, SMILES [H]OC(=O)[O-]
- S-Glutathionyl-Ethacrynic-Acid (MNXM1372797; vmhM:HC02201), C23H25Cl2N3O9S, charge -1, SMILES C=C(CC)C(=O)C1=C(Cl)C(Cl)=C(OCC(=O)SC[C@H](N=C([O-])CCC(N)C([O])=O)C(O)=NCC(=O)O)C=C1
- prostaglandin-e3 (MNXM1560469; vmhM:HC02213), C20H29O5, charge -1, SMILES CC/C=C\C[C@H](O)C=C[C@H]1[C@H](O)CC(=O)[C@@H]1C/C=C/CCCC(=O)[O-]

The same reaction in each source database:
- VMH r2289: Bicarbonate [cytosol] + S-Glutathionyl-Ethacrynic-Acid [cytosol] + prostaglandin-e3 [extracellular] => Bicarbonate [extracellular] + S-Glutathionyl-Ethacrynic-Acid [extracellular] + prostaglandin-e3 [cytosol]
